# 3-Hydroxycarbamazepine
KEGG compound C16602

## Properties
* Formula: C15H12N2O2
* Exact mass: 252.0899
* Mol weight: 252.27

## Reactions
* Carbamazepine + NADPH + H+ + Oxygen <=> 3-Hydroxycarbamazepine + NADP+ + H2O (R08313, EC 1.14.14.-)
* 3-Hydroxycarbamazepine <=> 2,3-Dihydroxycarbamazepine (R08315)

## Pathways
* Drug metabolism - cytochrome P450 (map00982)

## Cross-references
* CAS: 68011-67-6
* PubChem: 51090928
* ChEBI: 80597
* J-GLOBAL: J620.202K
